Jerby2010_Liver_Metabolism (BioModels MODEL1009150002): Taurine and hypotaurine metabolism
Organism: an unnamed organism
5 reactions and 6 genes.

- L-Cysteine + O2 → 3-Sulfino-L-alanine + 2 H+ in the cytoplasm. cysteine oxidase (EC 1.13.11.20), encoded by 1036.1.
- 3-Sulfino-L-alanine + H+ → CO2 + Hypotaurine in the cytoplasm. 3-Sulfino-L-alanine carboxy-lyase (EC 4.1.1.29), encoded by (51380.1) or (2571.1) or (2572.1) or (2571.2).
- 2 H+ + 2 Hypotaurine + O2 → 2 Taurine in the cytoplasm. Hypotaurine oxidase, no gene assigned.
- Sodium [cytoplasm] + Taurine [cytoplasm] ⇌ Sodium [peroxisome] + Taurine [peroxisome]. taurine transport (sodium symport) (cytosol to peroxisome), encoded by 6533.1.
- L-Cysteate + H+ → CO2 + Taurine in the cytoplasm. 3-Sulfoalanine carboxy-lyase (EC 4.1.1.15, 4.1.1.29), encoded by (51380.1) or (2571.1) or (2572.1) or (2571.2).